Pathway figure: Targeting TNFR2 in Cancer: All Roads Lead to Rome
Paper: Targeting TNFR2 in Cancer: All Roads Lead to Rome. Jingchao Bai, et al. Front Immunol. 2022;13:844931. PMC8891135, F1
Automatic matches of the figure's words to Homo sapiens gene names (unchecked): CD8A, CD8B, OS4, H3P21, MSC, SLC25A37, TUBE1, ENTPD1, NT5E, IL33, ITK, SLC22A3, TNFRSF1B, TBX1

Caption: Targeting TNFR2 in different cells in the tumor microenvironment (TME). TME is an indivisible whole complexity, and targeting TNFR2 may influence different cells in it, thus leading to a cascade of reactions and reshaping the immune microenvironment, which achieves antitumor effects ultimately. (A) TNFR2 was the predominant TNF receptor on CD8+ effector T cells and required for the secretion of effector molecules and cytotoxic activity of CD8+ T cells. (B) Activation of TNF/TNFR2 pathway enhances NK cell cytotoxicity and IFNγ production. (C) Macrophages are the major producers of TNFα, and M2 macrophages were more potent in inducing Treg differentiation and proliferation. (D) TNFR2+ MSCs can suppress T-cell proliferation, activation, and pro-inflammatory cytokine production and at the same time the induction of active Tregs. (E) tmTNFα can induce CXCR4 expression in myeloid-derived suppressor cells (MDSCs) through the TNFR2-dependent pathway, which facilitates the recruitment of MDSCs to tumor tissue with the function of Treg induction and inhibition of T-cell function. (F) TNFR2+ EPCs can suppress T-cell proliferation. (G) Progranulin can promote the switch from fibroblasts to cancer-associated fibroblasts (CAFs) through the TNFR2 pathway. TNFR2-dependent secretion of IL-33 by CAFs enhances the migration and invasion of cancer cells.
